Type: protein
Organism: Homo sapiens

Curated causal relations that act on it:
1. Ub:E2 (complex: E2 conjugating enzyme, Ubiquitin) up-regulates the activity of [this protein] by ubiquitination.
  Evidence (PMID 34199813; Homo sapiens): The ubiquitination process is mediated sequentially by three classes of enzymes consisting of a Ub-activating enzyme E1, a Ub-conjugating enzyme E2, and a Ub ligase E3. Ub is first activated by E1 in an adenosine 5′-triphosphate (ATP)-dependent manner t

Regulated entity: HERC5
Identifier: Q9UII4
Protein name: E3 ISG15--protein ligase HERC5